A KEGG ortholog group

Pathways
  Quorum sensing (map02024)

Functional classification
  KEGG Orthology (KO) > Brite Hierarchies > Protein families: metabolism > Polyketide biosynthesis proteins
  Polyketide biosynthesis proteins > Nonribosomal peptide tailoring proteins > Thioesterase

Name of this ortholog: external thioesterase TEII
KEGG ortholog K15657
Symbol: srfATE, srfAD, lchAD

Genes in model organisms
  Bacillus subtilis subsp. subtilis 168: srfAD

Cross-references
  COG: COG3208

References
  Schneider A and Marahiel MA. Genetic evidence for a role of thioesterase domains, integrated in or associated with peptide synthetases, in non-ribosomal peptide biosynthesis in Bacillus subtilis. Arch Microbiol 169:404-10 (1998) PMID:9560421
  Koglin A et al. Structural basis for the selectivity of the external thioesterase of the surfactin synthetase. Nature 454:907-11 (2008) doi:10.1038/nature07161
